Menaquinone biosynthesis in Nitrosospira multiformis (strain ATCC 25196 / NCIMB 11849 / C 71)

Class: Quinol/quinone metabolism

Sub-pathway: menaquinol from 1,4-dihydroxy-2-naphthoate
Step 2 of 2: Ubiquinone/menaquinone biosynthesis C-methyltransferase UbiE, gene ubiE (Nmul_A2269), UniProt Q2Y6R0, EC 2.1.1.163, 2.1.1.201
  a 2-demethylmenaquinol + S-adenosyl-L-methionine = a menaquinol + S-adenosyl-L-homocysteine + H(+) [RHEA:42640]
  a 2-methoxy-6-(all-trans-polyprenyl)benzene-1,4-diol + S-adenosyl-L-methionine = a 5-methoxy-2-methyl-3-(all-trans-polyprenyl)benzene-1,4-diol + S-adenosyl-L-homocysteine + H(+) [RHEA:28286]
  Function: Methyltransferase required for the conversion of demethylmenaquinol (DMKH2) to menaquinol (MKH2) and the conversion of 2-polyprenyl-6-methoxy-1,4-benzoquinol (DDMQH2) to 2-polyprenyl-3-methyl-6-methoxy-1,4-benzoquinol (DMQH2).
  Evidence for the pathway: by sequence model
